decabromobiphenyl ether
Mus musculus, Comparative Toxicogenomics Database, MeSH C010902

Decabromobiphenyl ether results in decreased expression of mRNA:
- Aass, Adam7, Eef2, Erdr1x, Gnb1, Iapp, Pink1, Slc7a4, Ywhaz (PMID 29699156)
- Cyp11a1, Hsd17b3, Hsd3b1, Nr5a1, Star (PMID 26602377)
- Dmc1, H1f6, Rad51, Stra8, Sycp3 (PMID 34936917)
- Insr, Pdk1, Slc2a4 (PMID 30468867)
- Ar, Thra (PMID 25479311)
- Dio2, Dio3 (PMID 31161897)
- Reck, Timp3 (PMID 38097007)
- Bcl2 (PMID 35950316)
- Gja1 (PMID 28572024)

Decabromobiphenyl ether results in decreased expression of protein:
- Dmc1, H1f6, Mlh1, Rad51, Spo11, Stra8, Sycp3 (PMID 34936917)
- Bcl2, Cdkn1b, Gja1, Slc2a3, Slc2a8 (PMID 28572024)
- Cyp11a1, Nr5a1, Pcna, Star (PMID 26602377)
- Bdnf, Chat, Dlg4 (PMID 35950316)
- Hsd17b1, Hsd3b1, Thra (PMID 30300726)
- Hmox1, Nfe2l2 (PMID 31039416)
- Ar (PMID 29578053)
- Dio3 (PMID 31161897)
- Slc2a4 (PMID 30743236)
- Src (PMID 23038006)

Decabromobiphenyl ether results in increased expression of mRNA:
- Gata3, Ifng, Il10, Il2, Il4, Tbx21 (PMID 33571618)
- Adi1, Atp6v1g1, Eef1a1, Hnrnpab, Ubc (PMID 29699156)
- Grin2b, Pde2a, Pde5a (PMID 29151189)
- Bax, Casp3 (PMID 35950316)
- Cyp2b10, Cyp3a11 (PMID 17324954)
- Arnt (PMID 35266255)
- Dio1 (PMID 31161897)
- Grin1 (PMID 26413122)
- H2ax (PMID 34936917)

Decabromobiphenyl ether results in increased expression of protein:
- Camk2a, Gap43, Mapt, Syp (PMID 25194327)
- Ccl17, Ccl22, Cd86, Il4 (PMID 22972382)
- Bax, Casp3, Cyp19a1 (PMID 28572024)
- Il10, Il17a, Tnf (PMID 30836164)
- Mtor, Pparg, Rxra (PMID 30743236)
- Chrne (PMID 35950316)
- Fasn (PMID 34757160)
- Gpt (PMID 33571618)
- H2ax (PMID 34936917)
- Nos1 (PMID 29151189)

Decabromobiphenyl ether affects the expression of protein:
- Bdnf, Gap43 (PMID 18061678)
- Ccl5, Ifng (PMID 21791381)

Decabromobiphenyl ether results in increased activity of protein:
- Mapk1, Mapk3 (PMID 23038006)
- Nr1i2 (PMID 17324954)

Decabromobiphenyl ether metabolite results in increased expression of protein:
- Camk2a, Syp (PMID 19380496)

Decabromobiphenyl ether results in increased secretion of protein:
- Il10, Il4 (PMID 33571618)

Decabromobiphenyl ether results in increased expression of protein modified form:
- Irs1, Mtor (PMID 30743236)

Decabromobiphenyl ether affects the activity of protein:
- Ache (PMID 21787616)

Decabromobiphenyl ether results in increased cleavage of protein:
- Casp3 (PMID 25462306)

Decabromobiphenyl ether results in decreased activity of protein:
- Cat (PMID 28572024)

Decabromobiphenyl ether results in decreased secretion of protein:
- Ifng (PMID 33571618)

Decabromobiphenyl ether results in decreased expression of mRNA alternative form:
- Thra (PMID 25479311)

Interactions in context:
- decabromobiphenyl ether binds to and results in increased activity of AHR protein (PMID 15099731)
- [decabromobiphenyl ether co-treated with Dietary Fats] results in decreased expression of AR mRNA (PMID 30468867)
- Dizocilpine Maleate inhibits the reaction [decabromobiphenyl ether results in decreased expression of BCL2 protein] (PMID 29151189)
- [decabromobiphenyl ether co-treated with Dietary Fats] results in decreased expression of CRTC2 mRNA (PMID 30468867)
- decabromobiphenyl ether results in increased phosphorylation of and results in decreased expression of CTTN protein (PMID 23038006)
- NR1I2 protein promotes the reaction [decabromobiphenyl ether results in increased expression of CYP2B10 mRNA] (PMID 17324954)
- NR1I3 gene mutant form inhibits the reaction [decabromobiphenyl ether results in increased expression of CYP2B10 mRNA] (PMID 23531792)
- NR1I2 protein promotes the reaction [decabromobiphenyl ether results in increased expression of CYP3A11 mRNA] (PMID 17324954)
- decabromobiphenyl ether promotes the reaction [[osteum co-treated with Palmitic Acid] results in increased expression of FASN protein] (PMID 34757160)
- [osteum co-treated with Palmitic Acid] promotes the reaction [decabromobiphenyl ether results in increased expression of FASN protein] (PMID 34757160)
- [decabromobiphenyl ether co-treated with Dietary Fats] results in increased expression of GPT protein (PMID 30468867)
- BESEB CDRI-08 inhibits the reaction [decabromobiphenyl ether inhibits the reaction [REST protein binds to GRIN1 promoter]] (PMID 26413122)
- BESEB CDRI-08 inhibits the reaction [decabromobiphenyl ether results in increased expression of GRIN1 mRNA] (PMID 26413122)
- decabromobiphenyl ether inhibits the reaction [REST protein binds to GRIN1 promoter] (PMID 26413122)
- decabromobiphenyl ether promotes the reaction [[lead chloride results in increased abundance of Lead] which results in increased expression of IFNG protein] (PMID 30836164)
- decabromobiphenyl ether promotes the reaction [[lead chloride results in increased abundance of Lead] which results in increased expression of IL10 protein] (PMID 30836164)
- [lead chloride results in increased abundance of Lead] promotes the reaction [decabromobiphenyl ether results in increased expression of IL10 protein] (PMID 30836164)
- decabromobiphenyl ether promotes the reaction [[lead chloride results in increased abundance of Lead] which results in increased expression of IL17A protein] (PMID 30836164)
- [lead chloride results in increased abundance of Lead] promotes the reaction [decabromobiphenyl ether results in increased expression of IL17A protein] (PMID 30836164)
- decabromobiphenyl ether promotes the reaction [[lead chloride results in increased abundance of Lead] which results in increased expression of IL4 protein] (PMID 30836164)
- decabromobiphenyl ether promotes the reaction [[lead chloride results in increased abundance of Lead] which results in increased expression of IL6 protein] (PMID 30836164)
- [decabromobiphenyl ether co-treated with Dietary Fats] results in increased secretion of INS protein (PMID 30468867)
- [decabromobiphenyl ether co-treated with Dietary Fats] results in decreased expression of INSR mRNA (PMID 30468867)
- Dizocilpine Maleate inhibits the reaction [decabromobiphenyl ether results in increased expression of NOS1 protein] (PMID 29151189)
- NR1I3 protein results in increased susceptibility to decabromobiphenyl ether (PMID 23531792)
- Dizocilpine Maleate inhibits the reaction [decabromobiphenyl ether results in increased expression of PDE2A mRNA] (PMID 29151189)
- Dizocilpine Maleate inhibits the reaction [decabromobiphenyl ether results in increased expression of PDE5A mRNA] (PMID 29151189)
- [decabromobiphenyl ether co-treated with osteum co-treated with Palmitic Acid] results in increased expression of PPARA protein (PMID 34757160)
- [decabromobiphenyl ether co-treated with Dietary Fats] results in decreased expression of PRKCI mRNA (PMID 30468867)
- decabromobiphenyl ether promotes the reaction [[osteum co-treated with Palmitic Acid] results in increased expression of SCD1 protein] (PMID 34757160)
- [decabromobiphenyl ether co-treated with Dietary Fats] affects the expression of SLC2A4 mRNA (PMID 30468867)
- decabromobiphenyl ether promotes the reaction [[osteum co-treated with Palmitic Acid] results in increased expression of SREBF1 protein] (PMID 34757160)
- [decabromobiphenyl ether co-treated with Dietary Fats] results in decreased expression of THRA mRNA (PMID 30468867)
- decabromobiphenyl ether promotes the reaction [[lead chloride results in increased abundance of Lead] which results in increased expression of TNF protein] (PMID 30836164)
- [lead chloride results in increased abundance of Lead] promotes the reaction [decabromobiphenyl ether results in increased expression of TNF protein] (PMID 30836164)

Effects on cell and tissue processes:
- decabromobiphenyl ether results in decreased 3beta-hydroxysteroid dehydrogenase activity, in Testis (PMID 29578053, 30300726)
- decabromobiphenyl ether results in increased activation of immune response, in Serum (PMID 33571618)
- [decabromobiphenyl ether results in increased activation of immune response] which results in increased IgG immunoglobulin complex, in Serum (PMID 33571618)
- [decabromobiphenyl ether results in increased activation of immune response] which results in increased IgM immunoglobulin complex, in Serum (PMID 33571618)
- [decabromobiphenyl ether results in increased activation of immune response] which results in increased immunoglobulin production, in Serum (PMID 33571618)
- [[decabromobiphenyl ether results in increased activation of immune response] which results in increased immunoglobulin production] which results in increased IgG immunoglobulin complex, in Serum (PMID 33571618)
- [[decabromobiphenyl ether results in increased activation of immune response] which results in increased immunoglobulin production] which results in increased IgM immunoglobulin complex, in Serum (PMID 33571618)
- decabromobiphenyl ether results in decreased activation of protein kinase B activity, in Serum (PMID 30743236)
- decabromobiphenyl ether results in increased apoptotic process, in Peritoneum, Macrophages, Cells, Cultured (PMID 25462306)
- decabromobiphenyl ether results in increased apoptotic process, in Spermatocytes (PMID 28572024)
- decabromobiphenyl ether results in increased apoptotic process, in Testis, Spermatocytes (PMID 31039416)
- decabromobiphenyl ether results in decreased cell population proliferation, in Testis, Leydig Cells (PMID 29578053)
- decabromobiphenyl ether results in increased cGMP biosynthetic process, in Hippocampus, Neurons, Cell Line (PMID 29151189)
- [decabromobiphenyl ether co-treated with Dietary Fats] results in increased cholesterol biosynthetic process, in Serum (PMID 30468867)
- decabromobiphenyl ether results in increased detection of oxidative stress, in Intestines (PMID 35266255)
- [decabromobiphenyl ether results in increased detection of oxidative stress] which results in increased abundance of Malondialdehyde, in Intestines (PMID 35266255)
- decabromobiphenyl ether results in decreased estradiol 17-beta-dehydrogenase activity, in Testis (PMID 29578053, 30300726)
- decabromobiphenyl ether results in increased estrogen biosynthetic process, in Serum (PMID 28572024)
- decabromobiphenyl ether results in increased estrogen biosynthetic process, in Testis (PMID 28572024)
- [decabromobiphenyl ether co-treated with osteum co-treated with Palmitic Acid] results in increased fat cell differentiation, in Epididymis (PMID 34757160)
- decabromobiphenyl ether results in decreased germ cell proliferation, in Testis (PMID 29578053)
- decabromobiphenyl ether results in decreased gluconeogenesis, in Testis (PMID 28572024)
- decabromobiphenyl ether results in decreased glucose homeostasis, in Serum (PMID 30743236)
- [decabromobiphenyl ether results in decreased glucose homeostasis] which results in increased abundance of Blood Glucose, in Serum (PMID 30743236)
- decabromobiphenyl ether results in decreased glutathione biosynthetic process, in Peritoneum, Macrophages, Cells, Cultured (PMID 25462306)
- decabromobiphenyl ether results in decreased glutathione peroxidase activity, in Testis (PMID 34936917)
- decabromobiphenyl ether results in decreased glutathione peroxidase activity, in Spermatocytes, Cell Line, Transformed (PMID 34936917)
- decabromobiphenyl ether results in decreased glutathione peroxidase activity, in Intestines (PMID 35266255)
- decabromobiphenyl ether results in decreased habituation (PMID 25194327)
- decabromobiphenyl ether results in increased histone H3-K4 trimethylation, in Epididymis, Spermatocytes (PMID 34936917)
- decabromobiphenyl ether results in increased histone H3-K4 trimethylation, in Spermatocytes, Cell Line, Transformed (PMID 34936917)
- [decabromobiphenyl ether affects meiotic cell cycle process] which results in decreased homologous chromosome pairing at meiosis, in Epididymis, Spermatocytes (PMID 34936917)
- decabromobiphenyl ether results in decreased homologous recombination, in Spermatocytes (PMID 34936917)
- decabromobiphenyl ether results in decreased lactate biosynthetic process, in Testis (PMID 28572024, 31039416)
- decabromobiphenyl ether results in decreased lactate dehydrogenase activity, in Testis (PMID 28572024, 31039416)
- decabromobiphenyl ether results in decreased learning or memory, in Brain (PMID 31161897)
- decabromobiphenyl ether affects lipid catabolic process, in Liver (PMID 33571618)
- decabromobiphenyl ether affects lipid catabolic process, in Spleen (PMID 33571618)
- decabromobiphenyl ether affects lipid catabolic process, in Thymus Gland (PMID 33571618)
- decabromobiphenyl ether affects lipid catabolic process, in Testis (PMID 34936917)
- decabromobiphenyl ether affects lipid catabolic process, in Spermatocytes, Cell Line, Transformed (PMID 34936917)
- [decabromobiphenyl ether affects lipid catabolic process] which results in increased abundance of Malondialdehyde, in Liver (PMID 33571618)
- [decabromobiphenyl ether affects lipid catabolic process] which results in increased abundance of Malondialdehyde, in Spleen (PMID 33571618)
- [decabromobiphenyl ether affects lipid catabolic process] which results in increased abundance of Malondialdehyde, in Thymus Gland (PMID 33571618)
- [decabromobiphenyl ether affects lipid catabolic process] which results in increased abundance of Malondialdehyde, in Testis (PMID 34936917)
- [decabromobiphenyl ether affects lipid catabolic process] which results in increased abundance of Malondialdehyde, in Spermatocytes, Cell Line, Transformed (PMID 34936917)
- decabromobiphenyl ether results in increased lipid catabolic process, in Testis (PMID 28572024, 31039416)
- decabromobiphenyl ether results in increased lipid catabolic process, in Epididymis (PMID 31039416)
- decabromobiphenyl ether promotes the reaction [[osteum co-treated with Palmitic Acid] results in increased lipid droplet formation], in Hepatocytes (PMID 34757160)
- decabromobiphenyl ether results in increased lipid droplet formation, in Liver (PMID 30743236)
- decabromobiphenyl ether results in increased lipid droplet formation, in Hepatocytes (PMID 34757160)
- [osteum co-treated with Palmitic Acid] promotes the reaction [decabromobiphenyl ether results in increased lipid droplet formation], in Hepatocytes (PMID 34757160)
- decabromobiphenyl ether affects lymphocyte homeostasis, in Blood (PMID 33571618)
- decabromobiphenyl ether results in decreased lymphocyte homeostasis, in Lung (PMID 38097007)
- decabromobiphenyl ether inhibits the reaction [Lipopolysaccharides results in increased lymphocyte proliferation], in Spleen, Lymphocytes (PMID 33571618)
- [[lead chloride results in increased abundance of Lead] which co-treated with decabromobiphenyl ether] affects maintenance of cell number, in CA1 Region, Hippocampal (PMID 30836164)
- [[lead chloride results in increased abundance of Lead] which co-treated with decabromobiphenyl ether] affects maintenance of cell number, in CA3 Region, Hippocampal (PMID 30836164)
- decabromobiphenyl ether affects male gonad development, in Testis, Seminiferous Tubules (PMID 29578053)
- decabromobiphenyl ether affects male gonad development, in Seminiferous Tubules (PMID 30300726)
- decabromobiphenyl ether results in decreased male gonad development, in Testis (PMID 25479311)
- decabromobiphenyl ether affects meiotic cell cycle process, in Epididymis, Spermatocytes (PMID 34936917)
- [decabromobiphenyl ether affects meiotic cell cycle process] which results in increased pachytene, in Epididymis, Spermatocytes (PMID 34936917)
- decabromobiphenyl ether results in increased negative regulation of lipid catabolic process, in Lung (PMID 38097007)
- decabromobiphenyl ether results in increased negative regulation of organ growth, in Epididymis (PMID 29699156)
- decabromobiphenyl ether results in increased negative regulation of superoxide dismutase activity, in Liver (PMID 30743236)
- decabromobiphenyl ether inhibits the reaction [Nicotine results in increased positive regulation of behavior] (PMID 25194327)
- decabromobiphenyl ether inhibits the reaction [Paraoxon results in increased positive regulation of behavior] (PMID 25194327)
- decabromobiphenyl ether results in increased positive regulation of cell volume, in Adipocytes (PMID 30743236)
- decabromobiphenyl ether results in increased positive regulation of insulin secretion, in Serum (PMID 30743236)
- decabromobiphenyl ether results in increased positive regulation of macrophage chemotaxis, in Adipose Tissue (PMID 30743236)
- decabromobiphenyl ether results in increased positive regulation of nitric oxide biosynthetic process, in Hippocampus, Neurons, Cell Line (PMID 29151189)
- Dizocilpine Maleate inhibits the reaction [decabromobiphenyl ether results in increased positive regulation of nitric oxide biosynthetic process], in Hippocampus, Neurons, Cell Line (PMID 29151189)
- decabromobiphenyl ether results in increased positive regulation of reactive oxygen species biosynthetic process, in Hippocampus (PMID 35950316)
- decabromobiphenyl ether inhibits the reaction [8-Bromo Cyclic Adenosine Monophosphate results in increased progesterone secretion], in Testis, Leydig Cells, Cell Line, Tumor (PMID 31132478)
- decabromobiphenyl ether inhibits the reaction [Colforsin results in increased progesterone secretion], in Testis, Leydig Cells, Cell Line, Tumor (PMID 31132478)
- decabromobiphenyl ether results in increased reactive oxygen species biosynthetic process, in Peritoneum, Macrophages, Cells, Cultured (PMID 25462306)
- decabromobiphenyl ether results in increased reactive oxygen species biosynthetic process, in Epididymis (PMID 31039416)
- decabromobiphenyl ether affects reactive oxygen species metabolic process, in Testis (PMID 34936917)
- decabromobiphenyl ether affects reactive oxygen species metabolic process, in Spermatocytes, Cell Line, Transformed (PMID 34936917)
- decabromobiphenyl ether affects reactive oxygen species metabolic process, in Liver (PMID 34757160)
- [decabromobiphenyl ether affects reactive oxygen species metabolic process] which results in increased abundance of Reactive Oxygen Species, in Testis (PMID 34936917)
- [decabromobiphenyl ether affects reactive oxygen species metabolic process] which results in increased abundance of Reactive Oxygen Species, in Spermatocytes, Cell Line, Transformed (PMID 34936917)
- [decabromobiphenyl ether affects reactive oxygen species metabolic process] which results in increased abundance of Reactive Oxygen Species, in Liver (PMID 34757160)
- decabromobiphenyl ether promotes the reaction [[[osteum co-treated with Palmitic Acid] affects reactive oxygen species metabolic process] which results in increased abundance of Reactive Oxygen Species], in Liver (PMID 34757160)
- [osteum co-treated with Palmitic Acid] promotes the reaction [[decabromobiphenyl ether affects reactive oxygen species metabolic process] which results in increased abundance of Reactive Oxygen Species], in Liver (PMID 34757160)
- decabromobiphenyl ether results in decreased regulation of plasma lipoprotein particle levels, in Serum (PMID 30743236)
- decabromobiphenyl ether affects seminiferous tubule development, in Seminiferous Tubules (PMID 34936917)
- decabromobiphenyl ether results in decreased Sertoli cell development, in Testis (PMID 25479311)
- decabromobiphenyl ether results in decreased sexual reproduction (PMID 31039416)
- decabromobiphenyl ether results in decreased social behavior (PMID 30836164)
- [lead chloride results in increased abundance of Lead] promotes the reaction [decabromobiphenyl ether results in decreased social behavior] (PMID 30836164)
- decabromobiphenyl ether results in decreased spermatid development, in Seminiferous Tubules, Spermatids (PMID 34936917)
- decabromobiphenyl ether results in decreased spermatogenesis, in Testis (PMID 25479311)
- decabromobiphenyl ether results in decreased spermatogenesis, in Epididymis, Spermatozoa (PMID 31039416)
- decabromobiphenyl ether results in decreased spermatogenesis, in Epididymis, Spermatocytes (PMID 34936917)
- decabromobiphenyl ether results in decreased sperm motility, in Epididymis (PMID 31039416)
- decabromobiphenyl ether results in decreased superoxide dismutase activity, in Liver (PMID 33571618)
- decabromobiphenyl ether results in decreased superoxide dismutase activity, in Testis (PMID 28572024, 31039416)
- decabromobiphenyl ether results in decreased superoxide dismutase activity, in Epididymis (PMID 31039416)
- decabromobiphenyl ether results in decreased superoxide dismutase activity, in Spleen (PMID 33571618)
- decabromobiphenyl ether results in decreased superoxide dismutase activity, in Thymus Gland (PMID 33571618)
- decabromobiphenyl ether results in decreased testosterone biosynthetic process, in Serum (PMID 26602377, 30300726)
- decabromobiphenyl ether results in decreased testosterone biosynthetic process, in Testis (PMID 29578053, 30300726)
- decabromobiphenyl ether results in decreased testosterone secretion, in Serum (PMID 25479311, 29578053)
- decabromobiphenyl ether affects thyroid hormone generation, in Blood (PMID 31161897)
- decabromobiphenyl ether results in decreased thyroid hormone generation, in Serum (PMID 26602377)
- decabromobiphenyl ether results in decreased triglyceride homeostasis, in Serum (PMID 30743236)
- [decabromobiphenyl ether results in decreased triglyceride homeostasis] which results in increased abundance of Triglycerides, in Serum (PMID 30743236)
- decabromobiphenyl ether promotes the reaction [[[osteum co-treated with Palmitic Acid] affects triglyceride metabolic process] which results in increased abundance of Triglycerides], in Liver (PMID 34757160)
- [decabromobiphenyl ether co-treated with Dietary Fats] results in increased white fat cell proliferation, in Kidney (PMID 30468867)
- [decabromobiphenyl ether co-treated with Dietary Fats] results in increased white fat cell proliferation, in Epididymis (PMID 30468867)
